Target: TMEM260
Organism: Homo sapiens
Identifier: Q9NX78
Protein name: Protein O-mannosyl-transferase TMEM260

Regulation collected from pathway and interaction resources:
1. FOXP3 (Forkhead box protein P3) regulates transcription of TMEM260 [HTRIdb; PMID 20554955]

Intercellular roles and location: intracellular, transmembrane